Organism: Homo sapiens
Source: OmniPath curated transcription factor targets

Targets, with the resources that list them (10):
- CDK6 (cyclin dependent kinase 6): CollecTRI, DoRothEA, ExTRI, TRRUST; PMID 20682794
- HMGA2 (high mobility group AT-hook 2): CollecTRI, DoRothEA, HOCOMOCO, TRRUST; PMID 20682794
- ID1 (inhibitor of DNA binding 1): CollecTRI, DoRothEA, TRRUST; PMID 20682794
- IKBKE (inhibitor of nuclear factor kappa B kinase subunit epsilon): CollecTRI, DoRothEA, TRRUST; PMID 20682794
- JUN (Jun proto-oncogene, AP-1 transcription factor subunit): CollecTRI, DoRothEA, TRRUST; PMID 20682794
- MITF (melanocyte inducing transcription factor): CollecTRI, DoRothEA, TRRUST; PMID 20682794
- MYC (MYC proto-oncogene, bHLH transcription factor): CollecTRI, DoRothEA, TRRUST; PMID 20682794
- NFKB1 (nuclear factor kappa B subunit 1): CollecTRI, DoRothEA, TRRUST; PMID 20682794
- STAT3 (signal transducer and activator of transcription 3): CollecTRI, DoRothEA, TRRUST; PMID 20682794
- STAT5B (signal transducer and activator of transcription 5B): CollecTRI, DoRothEA, TRRUST; PMID 20682794

Transcription factor: ZNF382 (zinc finger protein 382)
